Organism: Homo sapiens

Regulation collected from pathway and interaction resources:
AR (Androgen receptor) regulates transcription of [this gene product] [HTRIdb; PMID 20610535]
FOXP3 (Forkhead box protein P3) regulates transcription of [this gene product] [HTRIdb; PMID 20554955]
PPARG (Peroxisome proliferator-activated receptor gamma) induces transcription of [this gene product] [ExTRI, NTNU.Curated; PMID 22869740]

Intercellular roles and location: intracellular, transmembrane

Target: MOGAT1
Identifier: Q96PD6
Protein name: 2-acylglycerol O-acyltransferase 1